Enzyme: rhamnogalacturonan I rhamnosyltransferase
EC 2.4.1.351
Class: Transferases > Glycosyltransferases > Hexosyltransferases
Systematic name: UDP-beta-L-rhamnose:rhamnogalacturonan I 4-rhamnosyltransferase (configuration-inverting)
Also called: RRT; RG I rhamnosyltransferase

Reaction:
- UDP-beta-L-rhamnose + alpha-D-galacturonosyl-[(1->2)-alpha-L-rhamnosyl-(1->4)-alpha-D-galacturonosyl]n = UDP + [(1->2)-alpha-L-rhamnosyl-(1->4)-alpha-D-galacturonosyl]n+1

Reactions in KEGG:
- UDP-L-rhamnose + alpha-D-Galacturonosyl-[(1->2)-alpha-L-rhamnosyl-(1->4)-alpha-D-galacturonosyl]n <=> UDP + [(1->2)-alpha-L-Rhamnosyl-(1->4)-alpha-D-galacturonosyl]n (R11972)

Substrates:
- UDP-beta-L-rhamnose; alpha-D-galacturonosyl-[(1->2)-alpha-L-rhamnosyl-(1->4)-alpha-D-galacturonosyl]n

Products:
- UDP; [(1->2)-alpha-L-rhamnosyl-(1->4)-alpha-D-galacturonosyl]n+1

Comment:
- The enzyme, characterized from Vigna angularis (azuki beans), participates in the biosynthesis of rhamnogalacturonan type I. It does not require any metal ions, and prefers substrates with a degree of polymerization larger than 7.

Orthologs:
- rhamnogalacturonan I rhamnosyltransferase (RRT, K23280): Arabidopsis AT1G14020, AT2G03280, AT3G02250, AT5G15740

History:
- EC 2.4.1.351 created 2018

References:
- Uehara Y et al. Biochemical characterization of rhamnosyltransferase involved in biosynthesis of  pectic rhamnogalacturonan I in plant cell wall. Biochem Biophys Res Commun 486:130-136 (2017) PMID:28283389
